MNXR117942: 4alpha-methylsterol monooxygenase

Reaction: 6 an oxidized b-type cytochrome + 4alpha-carboxy-4beta-methyl-5alpha-cholest-7-ene-3beta-ol + 4 H2O = 6 a reduced b-type cytochrome + 4,4-dimethyl-5alpha-cholest-7-en-3beta-ol + 3 O2
Not balanced or not checked.
Compounds:
- an oxidized b-type cytochrome (MNXM726594; metacycM:Cytochromes-B-Oxidized), C34H30FeN4O4*, charge -1, SMILES [*][Fe-]123N4C5=CC6=[N+]1C(=CC1=C(C=C)C(C)=C(C=C7C(C)=C(CCC(=O)[O-])C(=[N+]72)C=C4C(CCC(=O)[O-])=C5C)N13)C(C)=C6C=C
- 4alpha-carboxy-4beta-methyl-5alpha-cholest-7-ene-3beta-ol (MNXM740839; chebi:58387), C29H47O3, charge -1, SMILES CC(C)CCC[C@@H](C)[C@H]1CC[C@H]2C3=CC[C@@H]4[C@](C)(CC[C@H](O)[C@@]4(C)C(=O)[O-])[C@H]3CC[C@]12C
- H2O (WATER; mnx:WATER), H2O, charge 0, SMILES [H]O[H]
- a reduced b-type cytochrome (MNXM726611; metacycM:Cytochromes-B-Reduced), C34H30FeN4O4*, charge -2, SMILES [*][Fe-2]123N4C5=CC6=[N+]1C(=CC1=C(C=C)C(C)=C(C=C7C(C)=C(CCC(=O)[O-])C(=[N+]72)C=C4C(CCC(=O)[O-])=C5C)N13)C(C)=C6C=C
- 4,4-dimethyl-5alpha-cholest-7-en-3beta-ol (MNXM728180; chebi:16455), C29H50O, charge 0, SMILES CC(C)CCC[C@@H](C)[C@H]1CC[C@H]2C3=CC[C@H]4C(C)(C)[C@@H](O)CC[C@]4(C)[C@H]3CC[C@]12C
- O2 (MNXM735438; chebi:15379), O2, charge 0, SMILES O=O
EC numbers: 1.14.18.9 (4alpha-methylsterol monooxygenase)

The same reaction in each source database:
- MetaCyc RXN-13188: 4,4-dimethyl-5alpha-cholest-7-en-3beta-ol + 3 dioxygen + 6 a ferrocytochrome b5 + 5 H+ => 3beta-hydroxy-4beta-methyl-5alpha-cholest-7-ene-4alpha-carboxylate + 6 a ferricytochrome b5 + 4 H2O
